2-nitrobenzoate degradation I

Organisms with evidence: Pseudomonas fluorescens, Geobacillus thermodenitrificans NG80-2, Saccharomyces cerevisiae, Homo sapiens, Pseudomonas sp. AP3, Ectopseudomonas oleovorans, Comamonas testosteroni CNB-1, Pseudomonas putida, Paenibacillus sp. JJ-1b
Source: MetaCyc
The source copy stores no step order; order and directions below are inferred from shared metabolites.

Reactions in order:
1. 2 H+ + 2-nitrobenzoate + 2 NADPH => 2-hydroxylaminobenzoate + 2 NADP+ + H2O (RXN-8847)
   enzyme: 2-nitrobenzoate nitroreductase [Pseudomonas fluorescens], encoded by nbaA (A4UVY1); cofactors: FMN; activated by Fe2+ (allosteric), Mn2+ (allosteric)
   enzyme: 2-nitrobenzoate nitroreductase, gene not recorded
2. 2-hydroxylaminobenzoate => 3-hydroxyanthranilate (RXN-8846)
   enzyme: 2-hydroxylaminobenzoate mutase [Pseudomonas fluorescens], encoded by nbaB (A4UVY2)
3. 3-hydroxyanthranilate + oxygen => 2-amino-3-carboxymuconate-6-semialdehyde (EC 1.13.11.6; 1.13.11.6-RXN)
   enzyme: 3-hydroxyanthranilate 3,4-dioxygenase, gene not recorded (protein 3-hydroxyanthranilate 3,4-dioxygenase subunit); cofactors: an iron-sulfur cluster
   enzyme: 3-hydroxyanthranilate 3,4-dioxygenase [Geobacillus thermodenitrificans], encoded by nbaC (A4IT48)
   enzyme: 3-hydroxyanthranilate 3,4-dioxygenase [Pseudomonas fluorescens], encoded by nbaC (Q83V26); activated by Fe2+ (allosteric); inhibited by Cd2+, Zn2+, Cu2+
   enzyme: 3-hydroxyanthranilate 3,4-dioxygenase [Saccharomyces cerevisiae], encoded by BNA1 (YJR025C)
   enzyme: 3-hydroxyanthranilate 3,4-dioxygenase [Homo sapiens], encoded by HAAO (P46952); cofactors: Fe2+; inhibited by Cd2+, Zn2+, 3-hydroxybenzoate; located in cytosol
4. 2-amino-3-carboxymuconate-6-semialdehyde + H+ => (2Z,4E)-2-amino-6-oxohexa-2,4-dienoate + CO2 (EC 4.1.1.45; AMINO-CARBOXYMUCONATE-SEMIALDEHYDE-RXN)
   enzyme: 2-amino-3-carboxymuconate 6-semialdehyde decarboxylase [Pseudomonas fluorescens], encoded by nbaD (Q83V25)
   enzyme: 2-amino 3-carboxymuconate 6-semialdehyde decarboxylase [Homo sapiens], encoded by ACMSD (Q8TDX5); activated by Fe2+, Co2+; inhibited by kynurenate, Cr3+, Cd2+, Zn2+, picolinate, quinolinate, Fe3+
   enzyme: 2-amino-3-carboxymuconate-6-semialdehyde decarboxylase [Geobacillus thermodenitrificans], encoded by nbaD (A4IT47)
5. (2Z,4E)-2-amino-6-oxohexa-2,4-dienoate + NAD+ + H2O => (2Z,4E)-2-aminomuconate + NADH + 2 H+ (EC 1.2.1.32; 1.2.1.32-RXN)
   enzyme: 2-aminomuconic 6-semialdehyde dehydrogenase [Pseudomonas sp. AP3], encoded by amnC (Q9KWS5); inhibited by p-chloromercuribenzoate, Hg2+, Ag+
   enzyme: 2-aminomuconate semialdehyde dehydrogenase, gene not recorded
   enzyme: 2-aminomucoate semialdehyde dehydrogenase [Pseudomonas oleovorans], encoded by amnC (O68391)
   enzyme: 2-aminomuconate semialdehyde dehydrogenase [Comamonas testosteroni], encoded by cnbD (Q38M39)
   enzyme: 2-aminomuconate 6-semialdehyde dehydrogenase [Pseudomonas fluorescens], encoded by nbaE (Q83V33)
   enzyme: 2-aminomuconate-semialdehyde dehydrogenase, gene not recorded; inhibited by p-chloromercuribenzoate, Co2+, Hg2+, Cu2+, Ni2+
   enzyme: 2-aminomuconate 6-semialdehyde dehydrogenase [Homo sapiens], encoded by ALDH8A1 (Q9H2A2); located in cytoplasm
6. H2O + (2Z,4E)-2-aminomuconate => (3E)-2-oxohex-3-enedioate + ammonium (EC 3.5.99.5; 3.5.99.5-RXN)
   enzyme: 2-aminomuconate deaminase [Pseudomonas fluorescens], encoded by nbaF (Q83V27)
   enzyme: 2-aminomuconate deaminase [Pseudomonas sp. AP3], encoded by amnD (Q9KWS2); inhibited by Pb2+, Cu2+, Hg2+
   enzyme: 2-aminomuconate deaminase [Pseudomonas oleovorans], encoded by P81593
   enzyme: 2-aminomuconate deaminase, gene not recorded (protein 2-aminomuconate deaminase subunit)
7. (3E)-2-oxohex-3-enedioate + H+ => (2Z)-2-hydroxypenta-2,4-dienoate + CO2 (EC 4.1.1.77; 4.1.1.77-RXN)
   enzyme: 2-oxo-3-hexenedioate decarboxylase [Comamonas testosteroni], encoded by cnbF (Q38M37)
   enzyme: 2-oxo-3-hexenedioate decarboxylase [Pseudomonas putida], encoded by xylI (P49155)
   enzyme: 2-oxo-3-hexenedioate decarboxylase, gene not recorded; cofactors: Mg2+; inhibited by Fe2+, Mn2+, tiron, N-ethylmaleimide, iodoacetate, ferricyanide, p-chloromercuribenzoate, Co2+
   enzyme: 2-oxo-3-hexenedioate decarboxylase [Paenibacillus sp. JJ-1b], encoded by praD (C4TP06)
   enzyme: 2-oxo-3-hexenedioate decarboxylase [Pseudomonas fluorescens], encoded by nbaG (Q83V28)
   enzyme: 2-oxo-3-hexenedioate decarboxylase [Pseudomonas sp. AP3], encoded by amnE (Q9KWS3); cofactors: Mg2+, Mn2+; inhibited by Ag+, Fe2+, Fe3+, Cu2+

Genes (19): nbaA, nbaB, nbaC, BNA1, HAAO, nbaD, ACMSD, amnC, cnbD, nbaE, ALDH8A1, nbaF, amnD, P81593, cnbF, xylI, praD, nbaG, amnE

Identifier: PWY-5647
Pathway class: 2-Nitrobenzoate Degradation
Sub-pathways: 2-amino-3-carboxymuconate semialdehyde degradation to 2-hydroxypentadienoate
Expected taxonomic range: Bacteria
Key reactions: 2-nitrobenzoate nitroreductase
